Reaction: NADH (MNXM10) + quinolin-2-ol (MNXM1442) + H(+) (MNXM1) + O2 (MNXM735438) = quinoline-2,8-diol (MNXM2863) + NAD(+) (MNXM8) + H2O (WATER)
Mass and charge balanced.
Compounds:
- NADH (MNXM10; chebi:57945), C21H27N7O14P2, charge -2, SMILES NC(=O)C1=CN([C@@H]2O[C@H](COP(=O)([O-])OP(=O)([O-])OC[C@H]3O[C@@H](N4C=NC5=C4N=CN=C5N)[C@H](O)[C@@H]3O)[C@@H](O)[C@H]2O)C=CC1
- quinolin-2-ol (MNXM1442; chebi:16365), C9H7NO, charge 0, SMILES OC1=CC=C2C=CC=CC2=N1
- H(+) (MNXM1; mnx:PROTON), H, charge 1, SMILES [H+]
- O2 (MNXM735438; chebi:15379), O2, charge 0, SMILES O=O
- quinoline-2,8-diol (MNXM2863; chebi:17715), C9H7NO2, charge 0, SMILES OC1=NC2=C(O)C=CC=C2C=C1
- NAD(+) (MNXM8; chebi:57540), C21H26N7O14P2, charge -1, SMILES NC(=O)C1=CC=C[N+]([C@@H]2O[C@H](COP(=O)([O-])OP(=O)([O-])OC[C@H]3O[C@@H](N4C=NC5=C4N=CN=C5N)[C@H](O)[C@@H]3O)[C@@H](O)[C@H]2O)=C1
- H2O (WATER; mnx:WATER), H2O, charge 0, SMILES [H]O[H]

The same reaction in each source database:
- KEGG: Quinolin-2-ol + Oxygen + NADH + H+ <=> Quinolin-2,8-diol + NAD+ + H2O
- MetaCyc: quinolin-2-ol + NADH + H+ + dioxygen => quinolin-2,8-diol + NAD+ + H2O
- Rhea: quinolin-2-ol + NADH + O2 + H(+) = quinoline-2,8-diol + NAD(+) + H2O
- ModelSEED: NADH + O2 + H+ + 2-Quinolone = H2O + NAD + Quinolin-2,8-diol

Names: quinolin-2-ol,NADH:oxygen oxidoreductase (8-hydroxylating); Quinolin-2-ol,NADH:oxygen oxidoreductase (8-hydroxylating); 2-hydroxyquinoline 8-monooxygenase; 2-oxo-1,2-dihydroquinoline 8-monooxygenase; R05158; quinolin-2(1H)-one,NADH:oxygen oxidoreductase (8-oxygenating)
EC numbers: 1.14.13.61 (2-hydroxyquinoline 8-monooxygenase)
Source identifiers: KEGG R05158, MetaCyc 1.14.13.61-RXN, Rhea 22080, ModelSEED rxn03498
MetaNetX MNXR109363
